Pyridoxine 5'-phosphate biosynthesis in Prochlorococcus marinus (strain MIT 9515)

Class: Cofactor biosynthesis

Sub-pathway: pyridoxine 5'-phosphate from D-erythrose 4-phosphate
Step 5 of 5: Pyridoxine 5'-phosphate synthase, gene pdxJ (P9515_11981), UniProt A2BX94, EC 2.6.99.2
  3-amino-2-oxopropyl phosphate + 1-deoxy-D-xylulose 5-phosphate = pyridoxine 5'-phosphate + phosphate + 2 H2O + H(+) [RHEA:15265]
  Location: Cytoplasm
  Function: Catalyzes the complicated ring closure reaction between the two acyclic compounds 1-deoxy-D-xylulose-5-phosphate (DXP) and 3-amino-2-oxopropyl phosphate (1-amino-acetone-3-phosphate or AAP) to form pyridoxine 5'-phosphate (PNP) and inorganic phosphate.
  Evidence for the pathway: by sequence model
